MNXR111747: amino phenylpropanoyl-CoA:baccatin III amino phenylpropanoyl-13-O-transferase

Reaction: baccatin III + (3R)-3-amino-3-phenylpropanoyl-CoA = N-debenzoyl-(3'-RS)-2'-deoxytaxol + CoA
Mass and charge balanced.
EC numbers: 2.3.1; 2.3.1.-; 2.3.1.320 (taxoid C-13 O-(3-amino-3-phenylpropanoyl)transferase); 2.3.2.-

The same reaction in each source database:
- KEGG R08172 (amino phenylpropanoyl-CoA:baccatin III amino phenylpropanoyl-13-O-transferase): Baccatin III + beta-Phenylalanoyl-CoA <=> 3'-N-Debenzoyl-2'-deoxytaxol + CoA
- MetaCyc RXN-8857: baccatin III + (3R)-3-amino-3-phenylpropanoyl-CoA => N-debenzoyl-(3'-RS)-2'-deoxytaxol + coenzyme A
- Rhea 42488: baccatin III + (3R)-3-amino-3-phenylpropanoyl-CoA = 3'-N-debenzoyl-2'-deoxytaxol + CoA
- ModelSEED rxn12021 (amino phenylpropanoyl-CoA:Baccatin III amino phenylpropanoyl-13-O-transferase; R08172; amino phenylpropanoyl-CoA:Baccatin III amino; phenylpropanoyl-13-O-transferase): Baccatin III + beta-Phenylalanoyl-CoA = CoA + 3'-N-Debenzoyl-2'-deoxytaxol
- ModelSEED rxn25197 (RXN-8857.c): Baccatin III + (3R)-3-amino-3-phenylpropanoyl-CoA = CoA + N-debenzoyl-(3'-RS)-2'-deoxytaxol
